ribosome recycling factor
KEGG ortholog K02838
Symbol: frr, MRRF, RRF

## Functional classification
  KEGG Orthology (KO) > Brite Hierarchies > Protein families: genetic information processing > Translation factors
  Translation factors > Eukaryotic type > Release factors
  Translation factors > Prokaryotic type > Release factors

## Genes in model organisms
  Homo sapiens (human): MRRF
  Mus musculus (house mouse): Mrrf
  Drosophila melanogaster (fruit fly): mRRF1
  Caenorhabditis elegans (nematode): mrrf-1
  Saccharomyces cerevisiae (budding yeast): RRF1
  Arabidopsis thaliana (thale cress): AT3G01800, RRF
  Escherichia coli K-12 MG1655: frr
  Bacillus subtilis subsp. subtilis 168: frr
  Rattus norvegicus (rat): Mrrf, Mrrf-ps2
  Danio rerio (zebrafish): mrrf
  Schizosaccharomyces pombe (fission yeast): rrf1
  Oryza sativa japonica (Japanese rice): 4336241, OsJ_24808
  Mycobacterium tuberculosis H37Rv: frr
  Pseudomonas aeruginosa PAO1: frr
  Synechocystis sp. PCC 6803: frr

## Cross-references
  COG: COG0233

## References
  Heurgue-Hamard V et al. Ribosome release factor RF4 and termination factor RF3 are involved in dissociation of peptidyl-tRNA from the ribosome. EMBO J 17:808-16 (1998) PMID:9451005
  Rorbach J et al. The human mitochondrial ribosome recycling factor is essential for cell viability. Nucleic Acids Res 36:5787-99 (2008) doi:10.1093/nar/gkn576
  Teyssier E et al. Temperature-sensitive mutation in yeast mitochondrial ribosome recycling factor (RRF). Nucleic Acids Res 31:4218-26 (2003) doi:10.1093/nar/gkg449
